hypothetical protein (PA2328)

Organism: Pseudomonas aeruginosa PAO1
Location: Cytoplasmic Membrane
General function: cellular aromatic compound metabolic process
Specific function: ferrous iron binding, oxidoreductase activity

Gene Ontology
Function: ferrous iron binding; oxidoreductase activity
Process: cellular aromatic compound metabolic process